Biotransformation rule bt0177: 1-Keto-2-nitrocyclohexane derivative -> Nitrohexanoate derivative (EAWAG-BBD)

Aerobic Likelihood: Unlikely
EAWAG-BBD Reaction(s):
- 2,4-Dinitrocyclohexanone ([O-][N+](=O)C1CCC(=O)C(C1)[N+]([O-])=O) + OH- => 4,6-Dinitrohexanoate ([O-]C(=O)CCC(CC[N+]([O-])=O)[N+]([O-])=O); catalysed by 2,4-dinitrocyclohexanone hydrolase (EC 3.7.1.-); reference: Hofmann KW, Knackmuss HJ, Heiss G. Appl Environ Microbiol (2004) 70(5): 2854-60.
Enzymes whose known reactions match this rule in silico (enviLink): 2,4-dinitrocyclohexanone hydrolase (EC 3.7.1.-).